# glutamyl endopeptidase II
EC 3.4.21.82
Class: Hydrolases > Acting on peptide bonds (peptidases) > Serine endopeptidases
Also called: GluSGP

## Reaction
  Preferential cleavage: -Glu! >> -Asp! . Preference for Pro or Leu at P2 and Phe at P3. Cleavage of -Glu!Asp- and -Glu!Pro- bonds is slow

## Comment
  From Streptomyces griseus. A peptidase of family S1 (trypsin family). Inhibited by [Leu18->Glu]-modified turkey ovomucoid third domain

## Orthologs
  glutamyl endopeptidase II (sprE, K18548)

## History
  EC 3.4.21.82 created 1993

## References
  Yoshida N et al. Purification and characterization of an acidic amino acid specific endopeptidase of Streptomyces griseus obtained from a commercial preparation (Pronase). J Biochem (Tokyo) 104:451-6 (1988) PMID:3149277
  Komiyama T et al. Replacement of P1 Leu18 by Glu18 in the reactive site of turkey ovomucoid third domain converts it into a strong inhibitor of Glu-specific Streptomyces griseus proteinase (GluSGP). J Biol Chem 266:10727-30 (1991) PMID:1674942
  Nagata K et al. Subsite mapping of an acidic amino acid-specific endopeptidase from Streptomyces griseus, GluSGP, and protease V8. J Biochem (Tokyo) 110:859-62 (1991) PMID:1794975
  Svendsen I et al. The primary structure of the glutamic acid-specific protease of Streptomyces griseus. FEBS Lett 292:165-7 (1991) PMID:1959600
  Breddam K and Meldal M. Substrate preferences of glutamic-acid-specific endopeptidases assessed by synthetic peptide substrates based on intramolecular fluorescence quenching. Eur J Biochem 206:103-7 (1992) PMID:1587264
